# FA core complex (Fanconi anemia core complex)

Organism: Homo sapiens
Source: CORUM
Purification: anti bait coimmunoprecipitation
Reference: PMID 12724401

FANCB and FANCL have been designated as FAAP90 and FAAP43. RMI1 has been designated as FAAP75.

Subunits (9):
- FAAP100 (FA core complex associated protein 100): Fanconi anemia core complex-associated protein 100
- FANCA (FA complementation group A): Fanconi anemia group A protein
- FANCB (FA complementation group B): Fanconi anemia group B protein
- FANCC (FA complementation group C): Fanconi anemia group C protein
- FANCE (FA complementation group E): Fanconi anemia group E protein
- FANCF (FA complementation group F): Fanconi anemia group F protein
- FANCG (FA complementation group G): Fanconi anemia group G protein
- FANCL (FA complementation group L): E3 ubiquitin-protein ligase FANCL
- RMI1 (RecQ mediated genome instability 1): RecQ-mediated genome instability protein 1

Functions: nucleus; DNA damage response; protein ubiquitination; protein deubiquitination
Disease: FA complex is involved in Fanconi anemia (FA) disease.
